3-acetyl-3-devinylchlorophyllide a (cpd35131) in ModelSEED biochemistry

formula C35H33MgN4O6, charge -1, mass 628.966; SMILES CCC1=C(C)C2=Cc3c(C(C)=O)c(C)c4[n]3[Mg]35<-[N]2=C1C=c1c(C)c2c([n]13)=C(C1=[N]->5C(=C4)[C@@H](C)[C@@H]1CCC(=O)[O-])C(C(=O)OC)C2=O

MetaCyc CPD-18840

Formed in:
- NAD + 3-Hydroxyethylchlorophyllide a <=> NADH + H+ + 3-acetyl-3-devinylchlorophyllide a (rxn41456, EC 1.1.1.396)
- ADP + Phosphate + Bacteriochlorophyllide a + 2 Oxidized-ferredoxins <=> H2O + ATP + 2 H+ + 2 Reduced-ferredoxins + 3-acetyl-3-devinylchlorophyllide a (rxn43296, EC 1.3.7.15)